Pathway figure: Distinct sets of PtdIns(3)P-binding effectors mediate the signaling effects of the Vps34 PtdIns 3-kinase
Paper: Novel PtdIns(3)P-binding protein Etf1 functions as an effector of the Vps34 PtdIns 3-kinase in autophagy. Andrew E. Wurmser, et al. J Cell Biol. 2002 Aug 19;158(4):761-772. PMC2174002, F9

Caption: Distinct sets of PtdIns(3)P-binding effectors mediate the signaling effects of the Vps34 PtdIns 3-kinase. Etf1 serves as a transmembrane effector of Vps34 in the formation of Cvt vesicles through its basic amino acid cluster (KKPAKK). This suggests that an unidentified PtdIns(3)P-binding protein carries out the formation of autophagosomes in the macroautophagy pathway. The PX protein Vam7, vacuolar t-SNARE Vam3, and rab GTPase Ypt7 are key mediators in the vacuolar fusion of autophagic transport intermediates of both the Cvt and macroautophagy pathways.
